Downstream signaling in naïve CD8+ T cells

Organism: Homo sapiens
Source: NCI-Nature Pathway Interaction Database cd8tcrdownstreampathway

Outcomes:
- cytotoxic T cell degranulation: activated by: Perforin 1 (PRF1)
- alpha-beta T cell proliferation: activated by: IL2
- alpha-beta T cell proliferation: inhibitors (-): JNK2 (MAPK9) {active, O-phospho-L-threonine at 183, O4'-phospho-L-tyrosine at 185}
- regulation of survival gene product expression: activated by: IL2R gamma cytokines/IL2R gamma {active}
- regulation of survival gene product expression: activated by: JAK-STAT cascade

Steps (the source gives no order; links and order are inferred where one step's product is used by another):

Step 1
Equation: BRAF → BRAF {active, O-phospho-L-threonine at 373}
Takes place in: cytoplasm
Catalyst: RAS family/GDP {active} [plasma membrane] | PKC alpha (PRKCA) {active} [plasma membrane]
Where:
  RAS family/GDP {active} = complex of RAS family, GTP
  RAS family = any of H-RAS isoform 2 (HRAS), K-RAS isoform 2A (KRAS), H-RAS isoform 1 (HRAS), K-RAS isoform 2B (KRAS), N-RAS (NRAS)
PMID: 1386920, 12917261
Next: step 4

Step 2
Equation: RAF1 → RAF1 {active, O-phospho-L-threonine at 268, O-phospho-L-serine at 621}
Takes place in: cytoplasm
Catalyst: PKC beta (PRKCB) {active} [plasma membrane] | RAS family/GDP {active} [plasma membrane]
PMID: 1386920, 12917261
Next: step 6

Step 3
Equation: BRAF → BRAF {active, O-phospho-L-threonine at 373}
Takes place in: cytoplasm
Catalyst: PKC beta (PRKCB) {active} [plasma membrane] | RAS family/GDP {active} [plasma membrane]
PMID: 1386920, 12917261
Next: step 4

Step 4
Equation: MEK1-2 → MEK1-2 {active}
Takes place in: cytoplasm
Catalyst: BRAF {active, O-phospho-L-threonine at 373}
Where:
  MEK1-2 = any of MEK1 (MAP2K1), MEK2 (MAP2K2)
  MEK1-2 {active} = any of MEK1 (MAP2K1), MEK2 (MAP2K2)
PMID: 7935374
Next: step 7

Step 5
Equation: RAF1 → RAF1 {active, O-phospho-L-threonine at 268, O-phospho-L-serine at 621}
Takes place in: cytoplasm
Catalyst: RAS family/GDP {active} [plasma membrane] | PKC alpha (PRKCA) {active} [plasma membrane]
PMID: 1386920, 12917261
Next: step 6

Step 6
Equation: MEK1-2 → MEK1-2 {active}
Takes place in: cytoplasm
Catalyst: RAF1 {active, O-phospho-L-threonine at 268, O-phospho-L-serine at 621}
PMID: 8394352
Next: step 7

Step 7
Equation: Erk1-2 → Erk1-2-active (MAPK3) {active}
Takes place in: cytoplasm
Catalyst: MEK1-2 {active}
Where:
  Erk1-2 = any of Erk1 (MAPK3), Erk2 (MAPK1)
  Erk1-2-active (MAPK3) {active} = any of Erk1 (MAPK3) {active, O-phospho-L-threonine at 201, O4'-phospho-L-tyrosine at 203}, Erk2 (MAPK1) {active, O-phospho-L-threonine at 182, O4'-phospho-L-tyrosine at 184}
PMID: 1381507
Next: step 10, step 8

Step 8
Equation: Erk1-2-active (MAPK3) {active} → Erk1-2
Takes place in: cytoplasm
Catalyst: HePTP (PTPN7)
PMID: 10206983
Next: step 7, step 9

Step 9
Equation: Erk1-2 → Erk1-2-active (MAPK3) {active}
Takes place in: cytoplasm
Catalyst: PKC theta (PRKCQ) {active} [plasma membrane]
PMID: 16210616
Next: step 10, step 8

Step 10: Transport
Equation: Erk1-2-active (MAPK3) {active} [cytoplasm] → Erk1-2-active (MAPK3) {active} [nucleus]
PMID: 8394845
Next: step 13, step 11

Step 11: Complex assembly
Equation: Erk1-2-active (MAPK3) {active} + ELK1 → ERK1-2/ELK1 {active}
Takes place in: nucleus
Where:
  ERK1-2/ELK1 {active} = complex of Erk1-2-active (MAPK3) {active}, ELK1 {O-phospho-L-serine at 324, O-phospho-L-threonine at 336, O-phospho-L-serine at 383, O-phospho-L-serine at 389, O-phospho-L-serine at 422}
PMID: 8208531, 7889942
Next: step 12

Step 12: Gene expression
Product: Fos
Takes place in: cytoplasm
Activated by: ERK1-2/ELK1 {active} [nucleus]
PMID: 7889942
Next: step 13

Step 13
Equation: Fos → Fos {active, O-phospho-L-threonine at 232, O-phospho-L-threonine at 325, O-phospho-L-threonine at 331, O-phospho-L-serine at 374}
Takes place in: cytoplasm
Catalyst: Erk1-2-active (MAPK3) {active} [nucleus]
PMID: 12972619
Next: step 14

Step 14: Transport
Equation: Fos {active, O-phospho-L-threonine at 232, O-phospho-L-threonine at 325, O-phospho-L-threonine at 331, O-phospho-L-serine at 374} [cytoplasm] → Fos {active, O-phospho-L-threonine at 232, O-phospho-L-threonine at 325, O-phospho-L-threonine at 331, O-phospho-L-serine at 374} [nucleus]
PMID: 2119889
Next: step 27

Step 15: Complex assembly
Equation: Ca2+ [cytoplasm] + CaM → CaM/Ca2+ {active, form 1}
Where:
  CaM/Ca2+ {active, form 1} = complex of Ca2+, CaM {O4'-phospho-L-tyrosine at 99}
Next: step 16

Step 16: Complex assembly
Equation: CaM/Ca2+ {active, form 1} + Calcineurin A alpha-beta B1 → CaM/Ca2+/Calcineurin A alpha-beta B1 {active, form 2}
Where:
  Calcineurin A alpha-beta B1 = any of Calcineurin A alpha B1, Calcineurin A beta B1
  CaM/Ca2+/Calcineurin A alpha-beta B1 {active, form 2} = complex of Calcineurin A alpha-beta B1, Ca2+, CaM {O4'-phospho-L-tyrosine at 99}
PMID: 293720
Next: step 17

Step 17
Equation: NFAT1-c-4 (NFATC2) {inactive} [cytoplasm] → NFAT1-c-4-active (NFATC2) {active} [nucleus]
Catalyst: CaM/Ca2+/Calcineurin A alpha-beta B1 {active, form 2}
Where:
  NFAT1-c-4-active (NFATC2) {active} = any of NFATc (NFATC1) {active}, NFAT1 (NFATC2) {active, O-phospho-L-serine at 53, O-phospho-L-serine at 56, O-phospho-L-serine at 99, O-phospho-L-threonine at 116, O-phospho-L-serine at 168, O-phospho-L-serine at 236, O-phospho-L-serine at 243, O-phospho-L-serine at 363, sumoylated lysine at 682, sumoylated lysine at 895}, NFAT4 (NFATC3) {active}
Next: step 18, step 27, step 20, step 22

Step 18: Complex assembly
Equation: JunB + NFAT1-c-4-active (NFATC2) {active} [nucleus] + Fra1 (FOSL1) → JUNB/Fra1/NFAT1-c-4 {active} [nucleus]
Where:
  JUNB/Fra1/NFAT1-c-4 {active} = complex of JunB, NFAT1-c-4-active (NFATC2) {active}, Fra1 (FOSL1)
PMID: 8441422
Next: step 19

Step 19: Gene expression
Product: IL2
Takes place in: extracellular region
Activated by: JUNB/Fra1/NFAT1-c-4 {active} [nucleus]
PMID: 8441422
Next: step 30, alpha-beta T cell proliferation

Step 20: Complex assembly
Equation: EGR1 [nucleus] + 2 NFAT1-c-4-active (NFATC2) {active} [nucleus] → NFAT1-c-4 (dimer)/EGR1
Where:
  NFAT1-c-4 (dimer)/EGR1 = complex of EGR1, 2 NFAT1-c-4-active (NFATC2) {active}
PMID: 12560487
Next: step 21

Step 21: Gene expression
Product: TNF-alpha
Takes place in: extracellular region
Activated by: NFAT1-c-4 (dimer)/EGR1
Inhibitors (-): PKC theta (PRKCQ) {active} [plasma membrane]
PMID: 8376940, 16210616, 7982959, 12560487

Step 22: Complex assembly
Equation: EGR4 + 2 NFAT1-c-4-active (NFATC2) {active} [nucleus] → NFAT1-c-4 (dimer)/EGR4
Where:
  NFAT1-c-4 (dimer)/EGR4 = complex of EGR4, 2 NFAT1-c-4-active (NFATC2) {active}
PMID: 12560487
Next: step 23

Step 23: Gene expression
Product: TNF-alpha
Takes place in: extracellular region
Activated by: NFAT1-c-4 (dimer)/EGR4
Inhibitors (-): PKC theta (PRKCQ) {active} [plasma membrane]
PMID: 8376940, 16210616, 7982959, 12560487

Step 24
Equation: Jnk1 (MAPK8) → Jnk1 (MAPK8) {active, O-phospho-L-threonine at 183, O4'-phospho-L-tyrosine at 185}
Catalyst: PKC beta (PRKCB) {active} [plasma membrane]
PMID: 12917261
Next: step 26

Step 25
Equation: Jnk1 (MAPK8) → Jnk1 (MAPK8) {active, O-phospho-L-threonine at 183, O4'-phospho-L-tyrosine at 185}
Catalyst: PKC theta (PRKCQ) {active} [plasma membrane]
PMID: 16210616
Next: step 26

Step 26
Equation: Jun → Jun {active, O-phospho-L-serine at 63, O-phospho-L-serine at 73}
Takes place in: nucleus
Catalyst: Jnk1 (MAPK8) {active, O-phospho-L-threonine at 183, O4'-phospho-L-tyrosine at 185} | TCR/CD3/MHC I/CD8 {active} [integral to membrane]
Where:
  TCR/CD3/MHC I/CD8 {active} = complex of 2 TCRz (CD247), 2 CD3E, peptide, CD8B, TCR-alpha (TRAC), beta-2-microglobulin (B2M), CD3D, CD3G, MHC-1A (HLA-A), TCR-beta (TRBC1), CD8A
Next: step 27

Step 27: Complex assembly
Equation: Fos {active, O-phospho-L-threonine at 232, O-phospho-L-threonine at 325, O-phospho-L-threonine at 331, O-phospho-L-serine at 374} + Jun {active, O-phospho-L-serine at 63, O-phospho-L-serine at 73} + NFAT1-c-4-active (NFATC2) {active} → JUN/FOSNFAT1-c-4 {active}
Takes place in: nucleus
Where:
  JUN/FOSNFAT1-c-4 {active} = complex of Fos {O-phospho-L-serine, O-phospho-L-threonine}, Jun {O-phospho-L-serine at 63, O-phospho-L-serine at 73}, NFAT1-c-4-active (NFATC2) {active}
PMID: 8397339, 1737937
Next: step 28, step 29, step 40, step 41

Step 28: Gene expression
Product: IL2R alpha (IL2RA)
Takes place in: integral to membrane
Activated by: JUN/FOSNFAT1-c-4 {active} [nucleus]
PMID: 12065418, 11927626
Next: step 33

Step 29: Gene expression
Product: IL2
Takes place in: extracellular region
Activated by: JUN/FOSNFAT1-c-4 {active} [nucleus]
Inhibitors (-): JNK2 (MAPK9) {active, O-phospho-L-threonine at 183, O4'-phospho-L-tyrosine at 185}
PMID: 12065418, 11927626, 1737937
Next: step 30, alpha-beta T cell proliferation

Step 30: Complex assembly
Equation: IL2 [extracellular region] + IL2R [integral to membrane] → IL2/IL2R {active} [integral to membrane]
Catalyst: TCR/CD3/MHC I/CD8 {active} [integral to membrane]
Where:
  IL2R = complex of IL2R gamma (IL2RG), IL2R beta (IL2RB), IL2R alpha (IL2RA)
  IL2/IL2R {active} = complex of IL2R gamma (IL2RG), IL2R beta (IL2RB), IL2R alpha (IL2RA), IL2
Next: step 31, step 36, step 37, step 32, step 38, step 34, step 39

Step 31: Gene expression
Product: IL2R gamma (IL2RG)
Takes place in: integral to membrane
Activated by: the process CD8-positive alpha-beta T cell lineage commitment
Inhibitors (-): IL2/IL2R {active}
PMID: 10477579
Next: step 33, step 35

Step 32: Gene expression
Product: IL2R alpha (IL2RA)
Takes place in: integral to membrane
Activated by: the process tyrosine phosphorylation of Stat5 protein | IL2/IL2R {active}
PMID: 16585578, 11485747
Next: step 33

Step 33: Complex assembly
Equation: IL2R gamma (IL2RG) + IL2R beta (IL2RB) + IL2R alpha (IL2RA) → IL2R
Takes place in: integral to membrane
Next: step 30

Step 34: Gene expression
Product: Perforin 1 (PRF1)
Takes place in: secretory granule
Activated by: the process tyrosine phosphorylation of Stat5 protein | IL2/IL2R {active} [integral to membrane]
PMID: 10544201
Next: cytotoxic T cell degranulation

Step 35: Complex assembly
Equation: IL2R gamma (IL2RG) [integral to membrane] + IL2R gamma cytokines (IL2RA) [extracellular region] → IL2R gamma cytokines/IL2R gamma {active} [integral to membrane]
Catalyst: TCR/CD3/MHC I/CD8 {active} [integral to membrane]
Where:
  IL2R gamma cytokines/IL2R gamma {active} = complex of IL2R gamma (IL2RG), IL2R gamma cytokines (IL2RA)
PMID: 8617294
Next: regulation of survival gene product expression

Step 36: Gene expression
Product: Granzyme B (GZMB)
Activated by: the process tyrosine phosphorylation of Stat5 protein | IL2/IL2R {active} [integral to membrane]
PMID: 16585578

Step 37: Gene expression
Product: 4-1BB (TNFRSF9)
Activated by: the process tyrosine phosphorylation of Stat5 protein | IL2/IL2R {active} [integral to membrane]
PMID: 16585578

Step 38: Gene expression
Product: GITR (TNFRSF18)
Activated by: the process tyrosine phosphorylation of Stat5 protein | IL2/IL2R {active} [integral to membrane]
PMID: 16585578

Step 39: Gene expression
Product: OX40 (TNFRSF4)
Activated by: the process tyrosine phosphorylation of Stat5 protein | IL2/IL2R {active} [integral to membrane]
PMID: 16585578

Step 40: Gene expression
Product: IFN-gamma (IFNG)
Takes place in: extracellular region
Activated by: Interferon receptor/Type I IFN | JUN/FOSNFAT1-c-4 {active} [nucleus]
Where:
  Interferon receptor/Type I IFN = complex of Interferon type I (IFNAR2), Type I IFN family, Interferon receptor 1 (IFNAR1)
  Type I IFN family = any of interferon alpha 5 (IFNA5), interferon alpha 10 (IFNA10), interferon alpha 16 (IFNA16), interferon alpha 13, interferon alpha 6 (IFNA6), interferon alpha 4 (IFNA4), interferon alpha 21 (IFNA21), interferon alpha 14 (IFNA14), interferon alpha 7 (IFNA7), interferon alpha 2 (IFNA2), interferon alpha 1, interferon alpha 17 (IFNA17), interferon alpha 8 (IFNA8)
PMID: 8623163, 15814665

Step 41: Gene expression
Product: IFN-gamma (IFNG)
Takes place in: extracellular region
Activated by: the process interleukin-12 receptor activity | STAT4 (dimer) {active, form 2} [nucleus] | JUN/FOSNFAT1-c-4 {active} [nucleus]
Where:
  STAT4 (dimer) {active, form 2} = complex of 2 STAT4 {O4'-phospho-L-tyrosine at 693, O-phospho-L-serine at 721}
PMID: 16237086, 8623163, 15814665, 12732656

Step 42: Gene expression
Product: Perforin 1 (PRF1)
Takes place in: secretory granule
Activated by: EOMES
PMID: 14605368
Next: cytotoxic T cell degranulation

Step 43: Gene expression
Product: FASLG
Takes place in: extracellular region
Activated by: PKC epsilon (PRKCE)
PMID: 14645153

Step 44: Gene expression
Product: IFN-gamma (IFNG)
Takes place in: extracellular region
Activated by: EOMES
PMID: 14605368

Step 45: Gene expression
Product: FASLG
Takes place in: extracellular region
Activated by: PKC theta (PRKCQ) {active} [plasma membrane]
PMID: 14645153

Step 46: Gene expression
Product: FASLG
Takes place in: extracellular region
Activated by: NFAT1/JUN/FOS {active} [nucleus]
Where:
  NFAT1/JUN/FOS {active} = complex of NFAT1 (NFATC2), Fos {O-phospho-L-threonine at 232, O-phospho-L-threonine at 325, O-phospho-L-threonine at 331, O-phospho-L-serine at 374}, Jun {O-phospho-L-serine at 63, O-phospho-L-serine at 73}
PMID: 10970869, 9395475, 8612134

Step 47: Gene expression
Product: FASLG
Takes place in: extracellular region
Activated by: PI3K Class IA (PIK3CA) {active} [plasma membrane]
PMID: 8566027

Step 48: Gene expression
Product: IFN-gamma (IFNG)
Takes place in: extracellular region
Activated by: NFATc (NFATC1) {active} [nucleus]
Inhibitors (-): JNK2 (MAPK9) {active, O-phospho-L-threonine at 183, O4'-phospho-L-tyrosine at 185}
PMID: 16237086, 11927626

Genes (66): B2M, BRAF, CD247, CD3D, CD3E, CD3G, CD8A, CD8B, EGR1, EGR4, ELK1, EOMES, FASLG, FOS, FOSL1, GZMB, HLA-A, HRAS, IFNA10, IFNA14, IFNA16, IFNA17, IFNA2, IFNA21, IFNA4, IFNA5, IFNA6, IFNA7, IFNA8, IFNAR1, IFNAR2, IFNG, IL2, IL2RA, IL2RB, IL2RG, JUN, JUNB, KRAS, MAP2K1, MAP2K2, MAPK1, MAPK3, MAPK8, MAPK9, NFATC1, NFATC2, NFATC3, NRAS, P01562, P62158, PIK3CA, PRF1, PRKCA, PRKCB, PRKCE, PRKCQ, PTPN7, RAF1, STAT4, TNF, TNFRSF18, TNFRSF4, TNFRSF9, TRAC, TRBC1